MNXR204540: reaction in the MetaNetX namespace

Reaction: 2-dehydro-3-deoxy-D-galactonate + ATP = 2-Dehydro-3-deoxy-D-galactonate 6-phosphate + H(+) + ADP
Mass and charge balanced.

The same reaction in each source database:
- VMH DDGALK: ATP + 2-Dehydro-3-deoxy-D-galactonate => h + ADP + 2-Dehydro-3-deoxy-D-galactonate 6-phosphate
